calca (ZFIN:ZDB-GENE-040718-173)
Organism: Danio rerio
Type: Gene Ontology causal activity model

Annotated activities:
- calca acts causally upstream of or within calcium ion homeostasis [PMID 21542008]
- calca acts causally upstream of or within chloride ion homeostasis [PMID 27306053]